Disease: Rubella
KEGG disease H00395
Category: Viral infectious disease

Rubella, also known as German measles, is an infection caused by the rubella virus in the Rubivirus genus, the Togaviridae family of +ssRNA viruses. Congenital rubella syndrome can occur in a developing baby when the mother is infected early in pregnancy. The virus was first isolated in 1962.

## Pathogens
- Rubella virus

## Subgroups
- Congenital rubella syndrome

## Classification
- Human diseases in ICD-11 classification > 01 Certain infectious or parasitic diseases > Viral infections characterised by skin or mucous membrane lesions > 1F02  Rubella
- Genome-based classification of infectious diseases > Viral infections > Infections caused by +ssRNA viruses
- Infectious diseases by law in Japan [br08406.html]

## Cross-references
- ICD-11: 1F02
- MeSH: D012409 D012410
- MedlinePlus: 001574 001658

## References
- Banatvala JE and Brown DW. Rubella. Lancet 363:1127-37 (2004) doi:10.1016/S0140-6736(04)15897-2
- Hinman AR et al. Rational use of rubella vaccine for prevention of congenital rubella syndrome in the Americas. Rev Panam Salud Publica 4:156-60 (1998) PMID:9796387
- De Santis M et al. Rubella infection in pregnancy. Reprod Toxicol 21:390-8 (2006) doi:10.1016/j.reprotox.2005.01.014
